4 reactions in ModelSEED biochemistry, ordered through shared intermediates.

1. UDP-N-acetylglucosamine => H2O + UDP-2-acetamido-4-dehydro-2,6-dideoxyglucose
  UDP-N-acetylglucosamine C-6 dehydratase, rxn23510; EC 4.2.1.135
2. UDP-N-acetylglucosamine => H2O + UDP-2-acetamido-2,6-dideoxy-alpha-D-xylo-4-hexulose
  UDP-N-acetyl--D-glucosamine hydro-lyase (retaining, UDP-2-acetamido-2,6-dideoxy--D-xylo-hex-4-ulose-forming), rxn44148; EC 4.2.1.135
3. 2-Oxoglutarate + UDP-2-acetamido-4-amino-2,4,6-trideoxy-alpha-D-galactose <=> L-Glutamate + UDP-2-acetamido-2,6-dideoxy-alpha-D-xylo-4-hexulose
  unnamed reaction, rxn47159; dG'0 -6.6 +/- 0.6 kcal/mol (eQuilibrator)
4. ATP + 2-Oxoglutarate + UDP-2-acetamido-4-amino-2,4,6-trideoxy-alpha-D-galactose <=> ADP + Phosphate + H+ + UDP-D-FucNAc-4N-(2)-oxoglutarate
  unnamed reaction, rxn46109; dG'0 -5.6 +/- 0.7 kcal/mol (eQuilibrator)

Name of this MetaCyc pathway: UDP-yelosamine biosynthesis
Classes: UDP-sugar Biosynthesis; Sugar Nucleotide Biosynthesis; Sugar Biosynthesis; Carbohydrate Biosynthesis